# UDP-N-acetyl-D-galactosamine + G00025 <=> UDP + G13023
KEGG reaction R07614

Equation
UDP-N-acetyl-D-galactosamine + G00025 <=> UDP + G13023

Enzymes
* protein O-mannose beta-1,3-N-acetylgalactosaminyltransferase (EC 2.4.1.313)

Orthologs
* beta-1,3-N-acetylgalactosaminyltransferase 2 (B3GALNT2, K09654): human B3GALNT2
